thioperamide
Homo sapiens, Comparative Toxicogenomics Database, MeSH C052075

Interactions in context:
- thioperamide binds to and results in decreased activity of HRH3 protein (PMID 11527950)
- thioperamide inhibits the reaction [Histamine results in increased expression of IL16 protein] (PMID 12235264)
- thioperamide inhibits the reaction [SLC22A3 protein results in increased uptake of 1-Methyl-4-phenylpyridinium] (PMID 12411423)

Effects on cell and tissue processes:
- thioperamide inhibits the reaction [[Tretinoin co-treated with 4-methylhistamine] results in decreased cell population proliferation], in HL-60 Cells (PMID 27368152)
- thioperamide inhibits the reaction [[Tretinoin co-treated with Clozapine] results in decreased cell population proliferation], in HL-60 Cells (PMID 27368152)
